Class: enzyme

Ligands:
Approved drug: boceprevir (inhibitor, inhibition, selective; pIC50 6.0; human)
compound 8a [PMID: 22861813] (inhibitor, inhibition, selective; pIC50 7.4; human; PMID 22861813)
example 166  [WO2014154727] (inhibitor, inhibition, selective; pIC50 7.0; human)
telaprevir (inhibitor, inhibition, selective; pIC50 7.0; human)

Target: Cathepsin A
Family: S10: Carboxypeptidase Y
Genes: human CTSA; mouse Ctsa; rat Ctsa